Curated chemical-gene interactions, Comparative Toxicogenomics Database
Organism: Mus musculus

Interactions in context:
- the compound inhibits the reaction [Lipopolysaccharides results in increased expression of IL6 mRNA] (PMID 30322157)
- the compound inhibits the reaction [Lipopolysaccharides results in increased expression of IL6 protein] (PMID 30322157)
- the compound inhibits the reaction [Lipopolysaccharides results in increased expression of NOS2 protein] (PMID 30322157)
- the compound inhibits the reaction [[Lipopolysaccharides results in increased expression of NOS2 protein] which results in increased chemical synthesis of Nitric Oxide] (PMID 30322157)
- the compound inhibits the reaction [Lipopolysaccharides results in increased localization of RELA protein] (PMID 30322157)
- the compound inhibits the reaction [Lipopolysaccharides results in increased expression of TNF mRNA] (PMID 30322157)
- the compound inhibits the reaction [Lipopolysaccharides results in increased expression of TNF protein] (PMID 30322157)

Compound: hinokiresinol (MeSH C119821)
